Src inhibitor
KEGG drug group DG02021

Class:
* Antineoplastic
* DG01918  Tyrosine kinase inhibitor
* DG02022  Non-receptor tyrosine kinase inhibitor

Members:
* Dasatinib
* D03658  Dasatinib (JAN/INN)
* D06414  Dasatinib (USAN); Dasatinib hydrate (JAN)  <JP/US>
* Bosutinib
* D03252  Bosutinib (USAN)
* D09728  Bosutinib hydrate (JAN)  <JP/US>
* Tirbanibulin
* D11691  Tirbanibulin (USAN/INN)  <US>
* D11692  Tirbanibulin mesylate (USAN)
* Saracatinib
* D09664  Saracatinib (USAN/INN)
* D09665  Saracatinib difumarate (USAN)
* D10423  Ilorasertib (USAN)
